Reaction: H2O + 3',5'-Cyclic AMP <-> Adenosine 3'-phosphate (SABIO-RK)

Rattus norvegicus: Acting on ester bonds (EC 3.1), Mpped2 (B1WBP0). Source: Characterization of an evolutionarily conserved metallophosphoesterase that is expressed in the fetal brain and associated with the WAGR syndrome (PMID 19004815).
  3',5'-Cyclic AMP + H2O => Adenosine 3'-phosphate; tissue fetal brain; cofactor Mn2+